NR3C1: innate immunity interactions
Curated in InnateDB. Organism: Homo sapiens.

CCL11 interacts with NR3C1 (physical association; CCL11 dna). chromatin immunoprecipitation assay, smooth muscle cell, aorta smooth muscle cell line, PMID 15531761
CCL2 interacts with NR3C1 (physical association; CCL2 dna). anti bait coimmunoprecipitation, epithelial cell, bronchial epithelial cell line, PMID 21148795
CCL7 interacts with NR3C1 (physical association; CCL7 dna). anti bait coimmunoprecipitation, epithelial cell, bronchial epithelial cell line, PMID 21148795
COPS6 physically interacts with NR3C1 (physical interaction). affinity chromatography technology, PMID 12237292
CSF2 physically interacts with NR3C1 (physical interaction; CSF2 dna). electrophoretic mobility shift assay, PMID 11509589
Complex of 3 interactors (physical association). chromatin immunoprecipitation assay, fibroblast, amnion, PMID 20203101; chromatin immunoprecipitation assay, fibroblast, amnion, PMID 17901074
Complex of 3 interactors (physical association; DUSP1 dna). coimmunoprecipitation, epithelial cell of lung, lung adenocarcinoma cell line, PMID 21060794
GZMA interacts with NR3C1 (physical association). chromatin immunoprecipitation assays, pre-B cell, acute lymphoblastic leukemia cell line, PMID 17180578
IGFBP1 interacts with NR3C1 (physical association; IGFBP1 dna). unspecified method, PMID 7983014; chromatin immunoprecipitation assays, epithelial cell, osteosarcoma cell line, PMID 16239257
IL5 physically interacts with NR3C1 (physical interaction; IL5 dna). affinity chromatography technology, PMID 18028994
IL8 physically interacts with NR3C1 (physical interaction; IL8 dna). chromatin immunoprecipitation assays, epithelial cell, cervical cancer cell line, PMID 15489293
IRF1 interacts with NR3C1 (physical association; NR3C1 dna). electrophoretic mobility supershift assay, T cell, T-lymphocyte cell line, PMID 15576464; unspecified method, PMID 15576464; unspecified method, PMID 15044598
IRF2 interacts with NR3C1 (physical association; NR3C1 dna). electrophoretic mobility supershift assay, T cell, T-lymphocyte cell line, PMID 15576464; unspecified method, PMID 15576464; unspecified method, PMID 15044598
IRF8 interacts with NR3C1 (physical association; IRF8 dna). chromatin immunoprecipitation assays, epithelial cell, osteosarcoma cell line, PMID 16239257
MLF2 interacts with NR3C1 (physical association; MLF2 rna). anti bait coimmunoprecipitation, epithelial cell, bronchial epithelial cell line, PMID 21148795
NR3C1 interacts with CAMK2N1 (physical association; CAMK2N1 rna). anti bait coimmunoprecipitation, epithelial cell, bronchial epithelial cell line, PMID 21148795
NR3C1 interacts with CDKN1A (physical association; CDKN1A dna). electrophoretic mobility supershift assay, fibroblast, lung fibroblast, PMID 11818365
NR3C1 interacts with DUSP1 (physical association; DUSP1 dna). chromatin immunoprecipitation assay, epithelial cell of lung, lung adenocarcinoma cell line, PMID 18682532; chromatin immunoprecipitation assay, epithelial cell of lung, lung adenocarcinoma cell line, PMID 21060794; chromatin immunoprecipitation assay, monocyte, peripheral blood mononuclear cell, PMID 24418482
NR3C1 interacts with FKBP5 (physical association; FKBP5 dna). chromatin immunoprecipitation assay, macrophage, peripheral blood, PMID 26663721
NR3C1 interacts with HDAC1 (physical association). affinity chromatography technology, PMID 15826950; affinity chromatography technology, PMID 16762839; anti tag coimmunoprecipitation, epithelial cell, embryonic kidney cell line, PMID 18028994
NR3C1 interacts with MMP13 (physical association; MMP13 dna). chromatin immunoprecipitation assays, epithelial cell, osteosarcoma cell line, PMID 11689447
NR3C1 interacts with MTX1 (physical association; MTX1 rna). anti bait coimmunoprecipitation, epithelial cell, bronchial epithelial cell line, PMID 21148795
NR3C1 interacts with PRDM1 (physical association; NR3C1 dna). chromatin immunoprecipitation assay, B cell, plasmacytoma cell line, PMID 20421211
NR3C1 interacts with TSC22D3 (physical association; TSC22D3 dna). chromatin immunoprecipitation assays, epithelial cell, osteosarcoma cell line, PMID 16239257
NR3C1 physically interacts with MMP1 (physical interaction; MMP1 dna). chromatin immunoprecipitation assays, epithelial cell, cervical cancer cell line, PMID 15489293
NR3C1 physically interacts with RXRB (physical interaction). two hybrid, PMID 20211142; pull down, PMID 20211142
PPARG interacts with NR3C1 (physical association). anti bait coimmunoprecipitation, smooth muscle cell, aorta smooth muscle cell line, PMID 15531761; affinity chromatography technology, PMID 15531761
RELA interacts with NR3C1 (physical association). affinity chromatography technology, PMID 8290595; anti bait coimmunoprecipitation, epithelial cell of lung, lung adenocarcinoma cell line, PMID 23871663
TAF6 interacts with NR3C1 (physical association; TAF6 rna). anti bait coimmunoprecipitation, epithelial cell, bronchial epithelial cell line, PMID 21148795
TCF3 interacts with NR3C1 (physical association; TCF3 rna). anti bait coimmunoprecipitation, epithelial cell, bronchial epithelial cell line, PMID 21148795
TRIP6 physically interacts with NR3C1 (physical interaction). two hybrid, PMID 15489293; anti tag coimmunoprecipitation, epithelial cell, cervical cancer cell line, PMID 15489293; pull down, PMID 15489293